iZ_1308: Transport, Outer Membrane Porin (part 1 of 2)
Organism: Escherichia coli O157:H7 str. EDL933
271 reactions and 8 genes.

1. (R)-Propane-1,2-diol transport via diffusion (extracellular to periplasm)
   (R)-Propane-1,2-diol [extracellular space] ⇌ (R)-Propane-1,2-diol [periplasm]
   Genes: phoE [Z0302] or ompF [Z1276] or Z2333 or ompC [Z3473]
   MetaNetX MNXR94683

2. (S)-Propane-1,2-diol transport via diffusion (extracellular to periplasm)
   (S)-Propane-1,2-diol [extracellular space] ⇌ (S)-Propane-1,2-diol [periplasm]
   Genes: phoE [Z0302] or ompF [Z1276] or Z2333 or ompC [Z3473]
   MetaNetX MNXR94684

3. 23cAMP transport via diffusion (extracellular to periplasm)
   2',3'-Cyclic AMP [extracellular space] ⇌ 2',3'-Cyclic AMP [periplasm]
   Genes: phoE [Z0302] or ompF [Z1276] or Z2333 or ompC [Z3473]
   MetaNetX MNXR94718

4. 23cCMP transport via diffusion (extracellular to periplasm)
   2',3'-Cyclic CMP [extracellular space] ⇌ 2',3'-Cyclic CMP [periplasm]
   Genes: phoE [Z0302] or ompF [Z1276] or Z2333 or ompC [Z3473]
   MetaNetX MNXR94720

5. 23cGMP transport via diffusion (extracellular to periplasm)
   2',3'-Cyclic GMP [extracellular space] ⇌ 2',3'-Cyclic GMP [periplasm]
   Genes: phoE [Z0302] or ompF [Z1276] or Z2333 or ompC [Z3473]
   MetaNetX MNXR94721

6. 23cUMP transport via diffusion (extracellular to periplasm)
   2',3'-Cyclic UMP [extracellular space] ⇌ 2',3'-Cyclic UMP [periplasm]
   Genes: phoE [Z0302] or ompF [Z1276] or Z2333 or ompC [Z3473]
   MetaNetX MNXR94726

7. 2,3-diaminopropionate transport via diffusion
   2,3-diaminopropionate [extracellular space] ⇌ 2,3-diaminopropionate [periplasm]
   Genes: phoE [Z0302] or ompF [Z1276] or Z2333 or ompC [Z3473]
   MetaNetX MNXR94728

8. Meso-2,6-Diaminoheptanedioate transport via diffusion (extracellular to periplasm)
   Meso-2,6-Diaminoheptanedioate [extracellular space] ⇌ Meso-2,6-Diaminoheptanedioate [periplasm]
   Genes: phoE [Z0302] or ompF [Z1276] or Z2333 or ompC [Z3473]
   MetaNetX MNXR94741

9. Dihydroxyphenylacetaldehyde transport via diffusion (extracellular to periplasm)
   3,4-Dihydroxyphenylacetaldehyde [extracellular space] ⇌ 3,4-Dihydroxyphenylacetaldehyde [periplasm]
   Genes: phoE [Z0302] or ompF [Z1276] or Z2333 or ompC [Z3473]
   MetaNetX MNXR94848

10. 3AMP transport via diffusion (extracellular to periplasm)
   3 AMP [extracellular space] ⇌ 3 AMP [periplasm]
   Genes: phoE [Z0302] or ompF [Z1276] or Z2333 or ompC [Z3473]
   MetaNetX MNXR94857

11. 3CMP transport via diffusion (extracellular to periplasm)
   3 CMP [extracellular space] ⇌ 3 CMP [periplasm]
   Genes: phoE [Z0302] or ompF [Z1276] or Z2333 or ompC [Z3473]
   MetaNetX MNXR94861

12. 3GMP transport via diffusion (extracellular to periplasm)
   Guanosine 3 phosphate [extracellular space] ⇌ Guanosine 3 phosphate [periplasm]
   Genes: ompF [Z1276] or Z2333 or ompC [Z3473] or phoE [Z0302]
   MetaNetX MNXR94868

13. 3-hydroxypropionate transport via diffusion (extracellular to periplasm)
   3-Hydroxypropanoate [extracellular space] ⇌ 3-Hydroxypropanoate [periplasm]
   Genes: Z2333 or ompF [Z1276] or ompC [Z3473] or phoE [Z0302]
   Rhea 34951, 34953; MetaNetX MNXR94904

14. LalaDgluMdap (tripeptide) transport via diffusion (extracellular to periplasm)
   L-alanine-D-glutamate-meso-2,6-diaminoheptanedioate [extracellular space] ⇌ L-alanine-D-glutamate-meso-2,6-diaminoheptanedioate [periplasm]
   Genes: phoE [Z0302] or ompF [Z1276] or Z2333 or ompC [Z3473]
   MetaNetX MNXR94971

15. 3UMP transport via diffusion (extracellular to periplasm)
   3 UMP [extracellular space] ⇌ 3 UMP [periplasm]
   Genes: phoE [Z0302] or ompF [Z1276] or Z2333 or ompC [Z3473]
   MetaNetX MNXR94983

16. 4-hydroxyphenylacetaldehyde transport via diffusion (extracellular to periplasm)
   4-Hydroxyphenylacetaldehyde [extracellular space] ⇌ 4-Hydroxyphenylacetaldehyde [periplasm]
   Genes: phoE [Z0302] or ompF [Z1276] or Z2333 or ompC [Z3473]
   MetaNetX MNXR95017

17. LalaDgluMdapDala (pentapeptide) transport via diffusion (extracellular to periplasm)
   L-alanine-D-glutamate-meso-2,6-diaminoheptanedioate-D-alanine [extracellular space] ⇌ L-alanine-D-glutamate-meso-2,6-diaminoheptanedioate-D-alanine [periplasm]
   Genes: phoE [Z0302] or ompF [Z1276] or Z2333 or ompC [Z3473]
   MetaNetX MNXR95051

18. 5-Dehydro-D-gluconate transport via diffusion (extracellular to periplasm)
   5-Dehydro-D-gluconate [extracellular space] ⇌ 5-Dehydro-D-gluconate [periplasm]
   Genes: phoE [Z0302] or ompF [Z1276] or ompC [Z3473] or Z2333
   MetaNetX MNXR95067

19. 5-Methylthio-D-ribose transport via proton diffusion (extracellular to periplasm)
   5-Methylthio-D-ribose [extracellular space] ⇌ 5-Methylthio-D-ribose [periplasm]
   Genes: Z2333 or ompF [Z1276] or ompC [Z3473] or phoE [Z0302]
   Rhea 34955, 34958; MetaNetX MNXR95091

20. N-acetyl-D-galactosamine transport via diffusion (extracellular to periplasm)
   N-Acetyl-D-galactosamine [extracellular space] ⇌ N-Acetyl-D-galactosamine [periplasm]
   Genes: phoE [Z0302] or ompF [Z1276] or Z2333 or ompC [Z3473]
   MetaNetX MNXR95244

21. N-acetyl-D-glucosamine 1-phosphate transport via diffusion (extracellular to periplasm)
   N-Acetyl-D-glucosamine 1-phosphate [extracellular space] ⇌ N-Acetyl-D-glucosamine 1-phosphate [periplasm]
   Genes: phoE [Z0302] or ompF [Z1276] or Z2333 or ompC [Z3473]
   MetaNetX MNXR95246

22. N-Acetyl-D-glucosamine transport via diffusion (extracellular to periplasm)
   N-Acetyl-D-glucosamine [extracellular space] ⇌ N-Acetyl-D-glucosamine [periplasm]
   Genes: phoE [Z0302] or ompF [Z1276] or Z2333 or ompC [Z3473]
   MetaNetX MNXR95252

23. 4-aminobutyrate transport via diffusion (extracellular to periplasm)
   4-Aminobutanoate [extracellular space] ⇌ 4-Aminobutanoate [periplasm]
   Genes: phoE [Z0302] or ompF [Z1276] or Z2333 or ompC [Z3473]
   Rhea 35035, 35036; MetaNetX MNXR94993

24. N-acetyl-D-mannosamine transport via diffusion (extracellular to periplasm)
   N-Acetyl-D-mannosamine [extracellular space] ⇌ N-Acetyl-D-mannosamine [periplasm]
   Genes: phoE [Z0302] or ompF [Z1276] or Z2333 or ompC [Z3473]
   MetaNetX MNXR95277

25. Acetoacetate transport via diffusion (extracellular to periplasm)
   Acetoacetate [extracellular space] ⇌ Acetoacetate [periplasm]
   Genes: phoE [Z0302] or ompF [Z1276] or Z2333 or ompC [Z3473]
   Rhea 29753, 29752; MetaNetX MNXR95208

26. N-acetylmuramate transport via diffusion (extracellular to periplasm)
   N-Acetylmuramate [extracellular space] → N-Acetylmuramate [periplasm]
   Genes: phoE [Z0302] or ompF [Z1276] or Z2333 or ompC [Z3473]
   MetaNetX MNXR95279

27. Acetaldehyde transport via diffusion (extracellular to periplasm)
   Acetaldehyde [extracellular space] ⇌ Acetaldehyde [periplasm]
   Genes: phoE [Z0302] or ompF [Z1276] or Z2333 or ompC [Z3473]
   MetaNetX MNXR95212

28. N-acetyl-D-galactosamine 1-phosphate transport via diffusion (extracellular to periplasm)
   N-Acetyl-D-galactosamine 1-phosphate [extracellular space] ⇌ N-Acetyl-D-galactosamine 1-phosphate [periplasm]
   Genes: phoE [Z0302] or ompF [Z1276] or Z2333 or ompC [Z3473]
   MetaNetX MNXR95234

29. O-Acetyl-L-serine transport via diffusion (extracellular to periplasm)
   O-Acetyl-L-serine [extracellular space] ⇌ O-Acetyl-L-serine [periplasm]
   Genes: Z2333 or ompC [Z3473] or phoE [Z0302] or ompF [Z1276]
   Rhea 29659, 29660; MetaNetX MNXR95416

30. Acetate transport via diffusion (extracellular to periplasm)
   Acetate [extracellular space] ⇌ Acetate [periplasm]
   Genes: phoE [Z0302] or ompF [Z1276] or Z2333 or ompC [Z3473]
   Rhea 27817, 27814; MetaNetX MNXR95431

31. Adenine transport via diffusion (extracellular to periplasm)
   Adenine [extracellular space] ⇌ Adenine [periplasm]
   Genes: phoE [Z0302] or ompF [Z1276] or Z2333 or ompC [Z3473]
   MetaNetX MNXR95445

32. Agmatine transport via diffusion (extracellular to periplasm)
   Agmatine [extracellular space] ⇌ Agmatine [periplasm]
   Genes: phoE [Z0302] or ompF [Z1276] or Z2333 or ompC [Z3473]
   MetaNetX MNXR95556

33. L-arabinose transport via diffusion (extracellular to periplasm)
   L-Arabinose [extracellular space] ⇌ L-Arabinose [periplasm]
   Genes: phoE [Z0302] or ompF [Z1276] or Z2333 or ompC [Z3473]
   MetaNetX MNXR95913

34. Allantoin transport via diffusion (extracellular to periplasm)
   Allantoin [extracellular space] ⇌ Allantoin [periplasm]
   Genes: phoE [Z0302] or ompF [Z1276] or Z2333 or ompC [Z3473]
   MetaNetX MNXR95771

35. Allose transport via diffusion (extracellular to periplasm)
   D-Allose [extracellular space] ⇌ D-Allose [periplasm]
   Genes: phoE [Z0302] or ompF [Z1276] or Z2333 or ompC [Z3473]
   MetaNetX MNXR95776

36. Alpha-ketoglutarate transport via diffusion (extracellular to periplasm)
   2-Oxoglutarate [extracellular space] ⇌ 2-Oxoglutarate [periplasm]
   Genes: phoE [Z0302] or ompF [Z1276] or Z2333 or ompC [Z3473]
   MetaNetX MNXR95663

37. D-alanyl-D-alanine (DalaDala) transport via diffusion (extracellular to periplasm)
   D-Alanyl-D-alanine [extracellular space] ⇌ D-Alanyl-D-alanine [periplasm]
   Genes: phoE [Z0302] or ompF [Z1276] or Z2333 or ompC [Z3473]
   MetaNetX MNXR95679

38. L-arginine transport via diffusion (extracellular to periplasm)
   L-Arginine [extracellular space] ⇌ L-Arginine [periplasm]
   Genes: phoE [Z0302] or ompF [Z1276] or Z2333 or ompC [Z3473]
   Rhea 32145, 32143; MetaNetX MNXR95951

39. L-ascorbate transport via diffusion (extracellular to periplasm)
   L-Ascorbate [extracellular space] ⇌ L-Ascorbate [periplasm]
   Genes: phoE [Z0302] or ompF [Z1276] or Z2333 or ompC [Z3473]
   MetaNetX MNXR138070

40. L-alanine transport via diffusion (extracellular to periplasm)
   L-Alanine [extracellular space] ⇌ L-Alanine [periplasm]
   Genes: phoE [Z0302] or ompF [Z1276] or Z2333 or ompC [Z3473]
   MetaNetX MNXR95706

41. L-asparagine transport via diffusion (extracellular to periplasm)
   L-Asparagine [extracellular space] ⇌ L-Asparagine [periplasm]
   Genes: phoE [Z0302] or ompF [Z1276] or Z2333 or ompC [Z3473]
   MetaNetX MNXR96069

42. Arsenite transport via diffusion (extracellular to periplasm)
   Arsenite [extracellular space] ⇌ Arsenite [periplasm]
   Genes: phoE [Z0302] or ompF [Z1276] or Z2333 or ompC [Z3473]
   MetaNetX MNXR96073

43. Butanesulfonate transport via diffusion (extracellular to periplasm)
   Butanesulfonate [extracellular space] ⇌ Butanesulfonate [periplasm]
   Genes: phoE [Z0302] or ompF [Z1276] or Z2333 or ompC [Z3473]
   MetaNetX MNXR96351

44. Butyrate transport via diffusion (extracellular to periplasm)
   Butyrate (n-C4:0) [extracellular space] ⇌ Butyrate (n-C4:0) [periplasm]
   Genes: phoE [Z0302] or ompF [Z1276] or Z2333 or ompC [Z3473]
   MetaNetX MNXR96352

45. Calcium (Ca+2) transport via diffusion (extracellular to periplasm), EC 3.6.3.8
   Calcium [extracellular space] ⇌ Calcium [periplasm]
   Genes: phoE [Z0302] or ompF [Z1276] or Z2333 or ompC [Z3473]
   Rhea 29671, 29674; MetaNetX MNXR96436

46. L-aspartate transport via diffusion (extracellular to periplasm)
   L-Aspartate [extracellular space] ⇌ L-Aspartate [periplasm]
   Genes: phoE [Z0302] or ompF [Z1276] or Z2333 or ompC [Z3473]
   MetaNetX MNXR96107

47. Beta-alanine transport via diffusion (extracellular to periplasm)
   Beta-Alanine [extracellular space] ⇌ Beta-Alanine [periplasm]
   Genes: phoE [Z0302] or ompF [Z1276] or Z2333 or ompC [Z3473]
   MetaNetX MNXR95682

48. Cadmium (Cd+2) transport via diffusion (extracellular to periplasm)
   Cadmium [extracellular space] ⇌ Cadmium [periplasm]
   Genes: phoE [Z0302] or ompF [Z1276] or Z2333 or ompC [Z3473]
   Rhea 28709, 28708; MetaNetX MNXR96499

49. Biotin transport via diffusion (extracellular to periplasm)
   Biotin [extracellular space] ⇌ Biotin [periplasm]
   Genes: ompC [Z3473] or Z2333 or phoE [Z0302] or ompF [Z1276]
   Rhea 28459, 28461; MetaNetX MNXR96333

50. L-Cysteinylglycine transport via diffusion (extracellular to periplasm)
   Cys Gly [extracellular space] ⇌ Cys Gly [periplasm]
   Genes: phoE [Z0302] or ompF [Z1276] or Z2333 or ompC [Z3473]
   MetaNetX MNXR96658

51. Chloride (Cl-1) transport via diffusion (extracellular to periplasm)
   Chloride [extracellular space] ⇌ Chloride [periplasm]
   Genes: phoE [Z0302] or ompF [Z1276] or Z2333 or ompC [Z3473]
   Rhea 29823, 29824; MetaNetX MNXR96797

52. Choline transport via diffusion (extracellular to periplasm)
   Choline [extracellular space] ⇌ Choline [periplasm]
   Genes: phoE [Z0302] or ompF [Z1276] or Z2333 or ompC [Z3473]
   Rhea 32753, 32754; MetaNetX MNXR96693

53. CMP transport via diffusion (extracellular to periplasm)
   CMP [extracellular space] ⇌ CMP [periplasm]
   Genes: phoE [Z0302] or ompF [Z1276] or Z2333 or ompC [Z3473]
   MetaNetX MNXR96806

54. Chloramphenicol transport via diffusion (extracellular to periplasm)
   Chloramphenicol [extracellular space] ⇌ Chloramphenicol [periplasm]
   Genes: Z2333 or ompC [Z3473] or ompF [Z1276] or phoE [Z0302]
   Rhea 35288, 35290; MetaNetX MNXR96808

55. CO2 transport via diffusion (extracellular to periplasm)
   CO2 [extracellular space] ⇌ CO2 [periplasm]
   Genes: phoE [Z0302] or ompF [Z1276] or Z2333 or ompC [Z3473]
   MetaNetX MNXR96810

56. Chitobiose transport via diffusion (extracellular to periplasm)
   N,N'-diacetylchitobiose [extracellular space] ⇌ N,N'-diacetylchitobiose [periplasm]
   Genes: ompC [Z3473] or ompF [Z1276] or Z2333 or phoE [Z0302]
   MetaNetX MNXR138171

57. Cobalt (Co+2) transport via diffusion (extracellular to periplasm)
   Co2+ [extracellular space] ⇌ Co2+ [periplasm]
   Genes: phoE [Z0302] or ompF [Z1276] or Z2333 or ompC [Z3473]
   Rhea 28579, 28580; MetaNetX MNXR96821

58. Citrate transport via diffusion (extracellular to periplasm)
   Citrate [extracellular space] ⇌ Citrate [periplasm]
   Genes: phoE [Z0302] or ompF [Z1276] or Z2333 or ompC [Z3473]
   Rhea 33184, 33186; MetaNetX MNXR96756

59. AMP transport via diffusion (extracellular to periplasm)
   AMP [extracellular space] ⇌ AMP [periplasm]
   Genes: ompC [Z3473] or ompF [Z1276] or Z2333 or phoE [Z0302]
   MetaNetX MNXR95830

60. GlcNAc-anhMurNAc transport via diffusion (extracellular to periplasm)
   N-Acetyl-D-glucosamine(anhydrous)N-Acetylmuramic acid [extracellular space] ⇌ N-Acetyl-D-glucosamine(anhydrous)N-Acetylmuramic acid [periplasm]
   Genes: phoE [Z0302] or ompF [Z1276] or Z2333 or ompC [Z3473]
   MetaNetX MNXR95839

61. Copper (Cu+2) transport via diffusion (extracellular to periplasm)
   Copper [extracellular space] ⇌ Copper [periplasm]
   Genes: ompC [Z3473] or phoE [Z0302] or ompF [Z1276] or Z2333
   Rhea 28705, 28706; MetaNetX MNXR96951

62. Copper (Cu+1) transport via diffusion (extracellular to periplasm)
   Cu+ [extracellular space] ⇌ Cu+ [periplasm]
   Genes: phoE [Z0302] or ompF [Z1276] or Z2333 or ompC [Z3473]
   MetaNetX MNXR96954

63. Cyanide transport via diffusion (extracellular to periplasm)
   Hydrogen cyanide [extracellular space] ⇌ Hydrogen cyanide [periplasm]
   Genes: phoE [Z0302] or ompF [Z1276] or Z2333 or ompC [Z3473]
   MetaNetX MNXR96957

64. Cyanate transport via diffusion (extracellular to periplasm)
   Cyanate [extracellular space] ⇌ Cyanate [periplasm]
   Genes: phoE [Z0302] or ompF [Z1276] or Z2333 or ompC [Z3473]
   MetaNetX MNXR96963

65. D-carnitine transport via diffusion (extracellular to periplasm)
   D-Carnitine [extracellular space] ⇌ D-Carnitine [periplasm]
   Genes: Z2333 or ompC [Z3473] or ompF [Z1276] or phoE [Z0302]
   Rhea 35067, 35068; MetaNetX MNXR96904

66. D-cysteine transport via diffusion (extracellular to periplasm)
   D-Cysteine [extracellular space] ⇌ D-Cysteine [periplasm]
   Genes: phoE [Z0302] or ompF [Z1276] or Z2333 or ompC [Z3473]
   MetaNetX MNXR96997

67. L-carnitine transport via diffusion (extracellular to periplasm)
   L-Carnitine [extracellular space] ⇌ L-Carnitine [periplasm]
   Genes: phoE [Z0302] or ompF [Z1276] or Z2333 or ompC [Z3473]
   Rhea 34962, 34960; MetaNetX MNXR96906

68. Cytosine transport via diffusion (extracellular to periplasm)
   Cytosine [extracellular space] ⇌ Cytosine [periplasm]
   Genes: phoE [Z0302] or ompF [Z1276] or Z2333 or ompC [Z3473]
   MetaNetX MNXR96928

69. L-cysteine transport via diffusion (extracellular to periplasm)
   L-Cysteine [extracellular space] ⇌ L-Cysteine [periplasm]
   Genes: phoE [Z0302] or ompF [Z1276] or Z2333 or ompC [Z3473]
   Rhea 29655, 29656; MetaNetX MNXR97029

70. Cytidine transport via diffusion (extracellular to periplasm)
   Cytidine [extracellular space] ⇌ Cytidine [periplasm]
   Genes: phoE [Z0302] or ompF [Z1276] or Z2333 or ompC [Z3473]
   MetaNetX MNXR97043

71. D-lactate transport via diffusion (extracellular to periplasm)
   D-Lactate [extracellular space] ⇌ D-Lactate [periplasm]
   Genes: phoE [Z0302] or ompF [Z1276] or Z2333 or ompC [Z3473]
   MetaNetX MNXR97840

72. Decanoate transport via diffusion (extracellular to periplasm)
   Decanoate (n-C10:0) [extracellular space] ⇌ Decanoate (n-C10:0) [periplasm]
   Genes: phoE [Z0302] or ompF [Z1276] or Z2333 or ompC [Z3473]
   MetaNetX MNXR97181

73. DCMP transport via diffusion (extracellular to periplasm)
   DCMP [extracellular space] ⇌ DCMP [periplasm]
   Genes: phoE [Z0302] or ompF [Z1276] or Z2333 or ompC [Z3473]
   MetaNetX MNXR97186

74. 2-dehydro-3-deoxy-D-gluconate transport via diffusion (extracellular to periplasm)
   2-Dehydro-3-deoxy-D-gluconate [extracellular space] ⇌ 2-Dehydro-3-deoxy-D-gluconate [periplasm]
   Genes: ompF [Z1276] or Z2333 or ompC [Z3473] or phoE [Z0302]
   MetaNetX MNXR138208

75. DGMP transport via diffusion (extracellular to periplasm)
   DGMP [extracellular space] ⇌ DGMP [periplasm]
   Genes: phoE [Z0302] or ompF [Z1276] or Z2333 or ompC [Z3473]
   MetaNetX MNXR97322

76. D-Alanine transport via diffusion (extracellular to periplasm)
   D-Alanine [extracellular space] ⇌ D-Alanine [periplasm]
   Genes: phoE [Z0302] or ompF [Z1276] or Z2333 or ompC [Z3473]
   MetaNetX MNXR95702

77. DAMP transport via diffusion (extracellular to periplasm)
   DAMP [extracellular space] ⇌ DAMP [periplasm]
   Genes: phoE [Z0302] or ompF [Z1276] or Z2333 or ompC [Z3473]
   MetaNetX MNXR97136

78. Deoxyguanosine transport via diffusion (extracellular to periplasm)
   Deoxyguanosine [extracellular space] ⇌ Deoxyguanosine [periplasm]
   Genes: phoE [Z0302] or ompF [Z1276] or Z2333 or ompC [Z3473]
   MetaNetX MNXR97324

79. Dihydroxyacetone transport via diffusion (extracellular to periplasm)
   Dihydroxyacetone [extracellular space] ⇌ Dihydroxyacetone [periplasm]
   Genes: phoE [Z0302] or ompF [Z1276] or Z2333 or ompC [Z3473]
   MetaNetX MNXR97367

80. 1,5-Diaminopentane transport via diffusion (extracellular to periplasm)
   1,5-Diaminopentane [extracellular space] ⇌ 1,5-Diaminopentane [periplasm]
   Genes: phoE [Z0302] or ompF [Z1276] or Z2333 or ompC [Z3473]
   MetaNetX MNXR97147

81. Dimethyl sulfoxide transport via diffusion (extracellular to periplasm)
   Dimethyl sulfoxide [extracellular space] ⇌ Dimethyl sulfoxide [periplasm]
   Genes: phoE [Z0302] or ompF [Z1276] or Z2333 or ompC [Z3473]
   Rhea 29700, 29701; MetaNetX MNXR97533

82. Dimethyl sulfide transport via diffusion (extracellular to periplasm)
   Dimethyl sulfide [extracellular space] ⇌ Dimethyl sulfide [periplasm]
   Genes: phoE [Z0302] or ompF [Z1276] or Z2333 or ompC [Z3473]
   MetaNetX MNXR97534

83. Dopamine transport via diffusion (extracellular to periplasm)
   Dopamine [extracellular space] ⇌ Dopamine [periplasm]
   Genes: phoE [Z0302] or ompF [Z1276] or Z2333 or ompC [Z3473]
   MetaNetX MNXR97758

84. Doxorubicin transport via diffusion (extracellular to periplasm)
   Doxorubicin [extracellular space] ⇌ Doxorubicin [periplasm]
   Genes: Z2333 or ompC [Z3473] or ompF [Z1276] or phoE [Z0302]
   Rhea 35079, 35081; MetaNetX MNXR97760

85. DIMP transport via diffusion (extracellular to periplasm)
   DIMP C10H12N4O7P [extracellular space] ⇌ DIMP C10H12N4O7P [periplasm]
   Genes: phoE [Z0302] or ompF [Z1276] or Z2333 or ompC [Z3473]
   MetaNetX MNXR97463

86. Deoxyinosine transport via diffusion (extracellular to periplasm)
   Deoxyinosine [extracellular space] ⇌ Deoxyinosine [periplasm]
   Genes: phoE [Z0302] or ompF [Z1276] or Z2333 or ompC [Z3473]
   MetaNetX MNXR97466

87. D-serine transport via diffusion (extracellular to periplasm)
   D-Serine [extracellular space] ⇌ D-Serine [periplasm]
   Genes: phoE [Z0302] or ompF [Z1276] or Z2333 or ompC [Z3473]
   Rhea 29457, 29456; MetaNetX MNXR97799

88. DTMP transport via diffusion (extracellular to periplasm)
   DTMP [extracellular space] ⇌ DTMP [periplasm]
   Genes: phoE [Z0302] or ompF [Z1276] or Z2333 or ompC [Z3473]
   MetaNetX MNXR97806

89. DUMP transport via diffusion (extracellular to periplasm)
   DUMP [extracellular space] ⇌ DUMP [periplasm]
   Genes: phoE [Z0302] or ompF [Z1276] or Z2333 or ompC [Z3473]
   MetaNetX MNXR97813

90. Ethanolamine transport via diffusion (extracellular)
   Ethanolamine [extracellular space] ⇌ Ethanolamine [periplasm]
   Genes: phoE [Z0302] or ompF [Z1276] or Z2333 or ompC [Z3473]
   Rhea 32750, 32749; MetaNetX MNXR97974

91. Ethanesulfonate transport via diffusion (extracellular to periplasm)
   Ethanesulfonate [extracellular space] ⇌ Ethanesulfonate [periplasm]
   Genes: phoE [Z0302] or ompF [Z1276] or Z2333 or ompC [Z3473]
   MetaNetX MNXR97978

92. Ethanol transport via diffusion (extracellular to periplasm)
   Ethanol [extracellular space] ⇌ Ethanol [periplasm]
   Genes: phoE [Z0302] or ompF [Z1276] or Z2333 or ompC [Z3473]
   Rhea 35269, 35267; MetaNetX MNXR97980

93. Fructose 6-phosphate transport via diffusion (extracellular to periplasm)
   D-Fructose 6-phosphate [extracellular space] ⇌ D-Fructose 6-phosphate [periplasm]
   Genes: phoE [Z0302] or ompF [Z1276] or Z2333 or ompC [Z3473]
   MetaNetX MNXR99076

94. Iron (II) transport via diffusion (extracellular to periplasm)
   Fe2+ [extracellular space] ⇌ Fe2+ [periplasm]
   Genes: phoE [Z0302] or ompF [Z1276] or Z2333 or ompC [Z3473]
   Rhea 28488, 28487; MetaNetX MNXR99505

95. Formaldehyde transport via diffusion (extracellular to periplasm)
   Formaldehyde [extracellular space] ⇌ Formaldehyde [periplasm]
   Genes: phoE [Z0302] or ompF [Z1276] or Z2333 or ompC [Z3473]
   MetaNetX MNXR99238

96. Arbutin transport via diffusion (extracellular to periplasm)
   Arbutin [extracellular space] → Arbutin [periplasm]
   Genes: ompC [Z3473] or Z2333 or phoE [Z0302] or ompF [Z1276]
   Rhea 35024, 35025; MetaNetX MNXR95933

97. Iron (III) transport via diffusion (extracellular to periplasm)
   Iron (Fe3+) [extracellular space] ⇌ Iron (Fe3+) [periplasm]
   Genes: phoE [Z0302] or ompF [Z1276] or Z2333 or ompC [Z3473]
   Rhea 34973, 34972; MetaNetX MNXR99522

98. Formate transport via diffusion (extracellular to periplasm)
   Formate [extracellular space] ⇌ Formate [periplasm]
   Genes: phoE [Z0302] or ompF [Z1276] or Z2333 or ompC [Z3473]
   Rhea 29681, 29680; MetaNetX MNXR99620

99. Glycero-3-phosphoethanolamine transport via diffusion (extracellular to periplasm)
   Sn-Glycero-3-phosphoethanolamine [extracellular space] ⇌ Sn-Glycero-3-phosphoethanolamine [periplasm]
   Genes: ompF [Z1276] or Z2333 or ompC [Z3473] or phoE [Z0302]
   MetaNetX MNXR99884

100. Glycerophoglycerol transport via diffusion (extracellular to periplasm)
   Glycerophosphoglycerol [extracellular space] ⇌ Glycerophosphoglycerol [periplasm]
   Genes: phoE [Z0302] or ompF [Z1276] or Z2333 or ompC [Z3473]
   MetaNetX MNXR99886

101. Fructoselysine transporter via diffusion (extracellular)
   Fructoselysine [extracellular space] ⇌ Fructoselysine [periplasm]
   Genes: phoE [Z0302] or ompF [Z1276] or Z2333 or ompC [Z3473]
   Rhea 28457, 28455; MetaNetX MNXR99657

102. D-fructuronate transport via diffusion (extracellular)
   D-Fructuronate [extracellular space] ⇌ D-Fructuronate [periplasm]
   Genes: phoE [Z0302] or ompF [Z1276] or Z2333 or ompC [Z3473]
   MetaNetX MNXR99659

103. D-fructose transport via diffusion (extracellular to periplasm)
   D-Fructose [extracellular space] ⇌ D-Fructose [periplasm]
   Genes: phoE [Z0302] or ompF [Z1276] or Z2333 or ompC [Z3473]
   MetaNetX MNXR99663

104. L-fucose transport via diffusion (extracellular to periplasm)
   L-Fucose [extracellular space] ⇌ L-Fucose [periplasm]
   Genes: phoE [Z0302] or ompF [Z1276] or Z2333 or ompC [Z3473]
   MetaNetX MNXR99704

105. Glycero-3-phospho-1-inositol transport via diffusion (extracellular to periplasm)
   Sn-Glycero-3-phospho-1-inositol [extracellular space] ⇌ Sn-Glycero-3-phospho-1-inositol [periplasm]
   Genes: phoE [Z0302] or ompF [Z1276] or Z2333 or ompC [Z3473]
   Rhea 32918, 32917; MetaNetX MNXR99888

106. Fumarate transport via diffusion (extracellular to periplasm)
   Fumarate [extracellular space] ⇌ Fumarate [periplasm]
   Genes: phoE [Z0302] or ompF [Z1276] or Z2333 or ompC [Z3473]
   MetaNetX MNXR99715

107. Fusidic acid transport via diffusion (extracellular to periplasm)
   Fusidic acid [extracellular space] ⇌ Fusidic acid [periplasm]
   Genes: Z2333 or ompC [Z3473] or ompF [Z1276] or phoE [Z0302]
   Rhea 35106, 35105; MetaNetX MNXR99717

108. D-gluconate transport via diffusion (extracellular to periplasm)
   D-Gluconate [extracellular space] ⇌ D-Gluconate [periplasm]
   Genes: phoE [Z0302] or ompF [Z1276] or Z2333 or ompC [Z3473]
   MetaNetX MNXR100210

109. D-glucose 1-phosphate transport via diffusion
   D-Glucose 1-phosphate [extracellular space] ⇌ D-Glucose 1-phosphate [periplasm]
   Genes: phoE [Z0302] or ompF [Z1276] or Z2333 or ompC [Z3473]
   MetaNetX MNXR99849

110. Glycerophosphserine transport via diffusion (extracellular to periplasm)
   Glycerophosphoserine [extracellular space] ⇌ Glycerophosphoserine [periplasm]
   Genes: phoE [Z0302] or ompF [Z1276] or Z2333 or ompC [Z3473]
   MetaNetX MNXR99893

111. D-glucarate transport via diffusion (extracellular to periplasm)
   D-Glucarate [extracellular space] ⇌ D-Glucarate [periplasm]
   Genes: phoE [Z0302] or ompF [Z1276] or Z2333 or ompC [Z3473]
   Rhea 28477, 28476; MetaNetX MNXR100222

112. D-glucuronate 1-phosphate transport via diffusion (extracellular to periplasm)
   D-Glucuronate 1-phosphate [extracellular space] ⇌ D-Glucuronate 1-phosphate [periplasm]
   Genes: phoE [Z0302] or ompF [Z1276] or Z2333 or ompC [Z3473]
   MetaNetX MNXR100231

113. D-glucuronat transport via diffusion (extracellular to periplasm)
   D-Glucuronate [extracellular space] ⇌ D-Glucuronate [periplasm]
   Genes: phoE [Z0302] or ompF [Z1276] or Z2333 or ompC [Z3473]
   MetaNetX MNXR100235

114. Glucose transport via diffusion (extracellular to periplasm)
   D-Glucose [extracellular space] ⇌ D-Glucose [periplasm]
   Genes: phoE [Z0302] or ompF [Z1276] or Z2333 or ompC [Z3473]
   MetaNetX MNXR100188

115. Glycero-3-phosphocholine transport via diffusion (extracellular to periplasm)
   Sn-Glycero-3-phosphocholine [extracellular space] ⇌ Sn-Glycero-3-phosphocholine [periplasm]
   Genes: phoE [Z0302] or ompF [Z1276] or Z2333 or ompC [Z3473]
   Rhea 32912, 32911; MetaNetX MNXR99874

116. L-glutamine transport via diffusion (extracellular to periplasm)
   L-Glutamine [extracellular space] ⇌ L-Glutamine [periplasm]
   Genes: phoE [Z0302] or ompF [Z1276] or Z2333 or ompC [Z3473]
   MetaNetX MNXR100259

117. Glycolate transport via diffusion (extracellular to periplasm)
   Glycolate [extracellular space] ⇌ Glycolate [periplasm]
   Genes: phoE [Z0302] or ompF [Z1276] or Z2333 or ompC [Z3473]
   Rhea 29448, 29450; MetaNetX MNXR100333

118. Glycerol transport via diffusion (extracellular to periplasm)
   Glycerol [extracellular space] ⇌ Glycerol [periplasm]
   Genes: phoE [Z0302] or ompF [Z1276] or Z2333 or ompC [Z3473]
   Rhea 29676, 29678; MetaNetX MNXR100343

119. Glucose 6-phosphate transport via diffusion (extracellular to periplasm)
   D-Glucose 6-phosphate [extracellular space] ⇌ D-Glucose 6-phosphate [periplasm]
   Genes: phoE [Z0302] or ompF [Z1276] or Z2333 or ompC [Z3473]
   MetaNetX MNXR99915

120. L-glutamate transport via diffusion (extracellular to periplasm)
   L-Glutamate [extracellular space] ⇌ L-Glutamate [periplasm]
   Genes: phoE [Z0302] or ompF [Z1276] or Z2333 or ompC [Z3473]
   MetaNetX MNXR100301

121. Glycine transport via diffusion (extracellular to periplasm)
   Glycine [extracellular space] ⇌ Glycine [periplasm]
   Genes: phoE [Z0302] or ompF [Z1276] or Z2333 or ompC [Z3473]
   MetaNetX MNXR100371

122. Glyceraldehyde transport via diffusion (extracellular to periplasm)
   D-Glyceraldehyde [extracellular space] ⇌ D-Glyceraldehyde [periplasm]
   Genes: phoE [Z0302] or ompF [Z1276] or Z2333 or ompC [Z3473]
   MetaNetX MNXR100311

123. D-galactose 1-phosphate transport via diffusion (extracellular to periplasm)
   Alpha-D-Galactose 1-phosphate [extracellular space] ⇌ Alpha-D-Galactose 1-phosphate [periplasm]
   Genes: phoE [Z0302] or ompF [Z1276] or Z2333 or ompC [Z3473]
   MetaNetX MNXR99923

124. GMP transport via diffusion (extracellular to periplasm)
   GMP [extracellular space] ⇌ GMP [periplasm]
   Genes: Z2333 or ompC [Z3473] or phoE [Z0302] or ompF [Z1276]
   MetaNetX MNXR100386

125. Glycine betaine transport via diffusion (extracellular to periplasm)
   Glycine betaine [extracellular space] ⇌ Glycine betaine [periplasm]
   Genes: phoE [Z0302] or ompF [Z1276] or Z2333 or ompC [Z3473]
   Rhea 28945, 28944; MetaNetX MNXR100317

126. Glycerol-2-phosphate transport via diffusion (extracellular to periplasm)
   Glycerol 2-phosphate [extracellular space] ⇌ Glycerol 2-phosphate [periplasm]
   Genes: ompC [Z3473] or phoE [Z0302] or ompF [Z1276] or Z2333
   MetaNetX MNXR100319

127. Beta D-galactose transport via diffusion (extracellular to periplasm)
   Beta D-Galactose [extracellular space] ⇌ Beta D-Galactose [periplasm]
   Genes: phoE [Z0302] or ompF [Z1276] or Z2333 or ompC [Z3473]
   MetaNetX MNXR99953

128. Glycerol-3-phosphate transport via diffusion (extracellular to periplasm)
   Glycerol 3-phosphate [extracellular space] ⇌ Glycerol 3-phosphate [periplasm]
   Genes: phoE [Z0302] or ompF [Z1276] or Z2333 or ompC [Z3473]
   Rhea 34969, 34967; MetaNetX MNXR100308

129. D-glycerate transport via diffusion (extracellular to periplasm)
   (R)-Glycerate [extracellular space] ⇌ (R)-Glycerate [periplasm]
   Genes: phoE [Z0302] or ompF [Z1276] or Z2333 or ompC [Z3473]
   MetaNetX MNXR100323

130. Hydrogen peroxide transport via diffusion (external)
   Hydrogen peroxide [extracellular space] ⇌ Hydrogen peroxide [periplasm]
   Genes: phoE [Z0302] or ompF [Z1276] or Z2333 or ompC [Z3473]
   MetaNetX MNXR98640

131. H2O transport via diffusion (extracellular to periplasm)
   H2O [extracellular space] ⇌ H2O [periplasm]
   Genes: ompA [Z1307] or yshA [Z5411] or ompC [Z3473] or phoE [Z0302] or ompG [Z2462] or Z2333 or ompF [Z1276] (can also be spontaneous)
   Rhea 29668, 29669; MetaNetX MNXR98641

132. Guanosine transport via diffusion (extracellular to periplasm)
   Guanosine [extracellular space] ⇌ Guanosine [periplasm]
   Genes: phoE [Z0302] or ompF [Z1276] or Z2333 or ompC [Z3473]
   MetaNetX MNXR100433

133. Glutathione (ox) transport via diffusion (extracellular to periplasm)
   Oxidized glutathione [extracellular space] ⇌ Oxidized glutathione [periplasm]
   Genes: phoE [Z0302] or ompF [Z1276] or Z2333 or ompC [Z3473]
   MetaNetX MNXR100443

134. L-galactonate transport via diffusion (extracellular to periplasm)
   L-Galactonate [extracellular space] ⇌ L-Galactonate [periplasm]
   Genes: ompC [Z3473] or Z2333 or ompF [Z1276] or phoE [Z0302]
   MetaNetX MNXR99959

135. H2s transport via diffusion (extracellular to periplasm)
   Hydrogen sulfide [extracellular space] ⇌ Hydrogen sulfide [periplasm]
   Genes: phoE [Z0302] or ompF [Z1276] or Z2333 or ompC [Z3473]
   MetaNetX MNXR100494